Thermodynamics of the reactions of acetylcholinesterase (EC 3.1.1.7), NIST TECRDB

acetylcholine(aq) + H2O(l) = acetate(aq) + choline(aq)
  Sturtevant J.M.; J. Biol. Chem.; 247 968 (1972). Method: calorimetry. Buffer: phosphate.
  - ΔH -3.57 kJ/mol, T 298.15 K, pH 7.1
acetylcholine(aq) + H2O(l) = acetate(aq) + choline(aq)
  Das Y.T.; Brown H.D.; Chattopadhyay S.K.; Biophys. Chem.; 23 105 (1985). Method: calorimetry. Buffer: phosphate (0.1 mol dm-3).
  - ΔH -4.4 kJ/mol, T 310.15 K, pH 7.2
acetylcholine(aq) + H2O(l) = acetate(aq) + choline(aq)
  Das Y.T.; Brown H.D.; Chattopadhyay S.K.; Biophys. Chem.; 23 105 (1985). Method: calorimetry. Buffer: phosphate (0.1 mol dm-3) + none.
  - ΔH -3.90 kJ/mol, T 310.15 K, pH ?
acetylcholine(aq) + H2O(l) = acetate(aq) + choline(aq)
  Wang Y.; Chen C.-H.; Biophys. Chem.; 43 51 (1992). Method: calorimetry. Buffer: sodium phosphate (0.05 mol dm-3) + acetylcholine receptor membrane vesicles.
  - ΔH -1.63 kJ/mol, T 298.15 K, pH 7.0
acetylcholine(aq) + H2O(l) = acetate(aq) + choline(aq)
  Wang Y.; Chen C.-H.; Biophys. Chem.; 43 51 (1992). Method: calorimetry. Buffer: sodium phosphate (0.05 mol dm-3) + sodium phosphate buffer.
  - ΔH -2.76 kJ/mol, T 298.15 K, pH 7.0
acetylcholine(aq) + H2O(l) = acetate(aq) + choline(aq)
  Hestrin S.; J. Biol. Chem.; 180 879 (1949). Method: spectrophotometry.
  - K' 538, T 296.15 K, pH 5.1, rating C
acetylcholine(aq) + H2O(l) = acetate(aq) + choline(aq)
  Hestrin S.; Biochim. Biophys. Acta; 4 310 (1950). Method: spectrophotometry. Buffer: phosphate.
  - K' 510, T 296.15 K, pH 5.1, rating B
  - K' 2175, T 296.15 K, pH 5.9, rating B